Biogenesis of Exosomes
Emerging Salivary Exosome Nanodiagnostics for Early Oral Squamous Cell Carcinoma: Platforms, Biomarkers, and Future Perspectives. Lai-Xi Zhao, et al. Int J Nanomedicine. 2026;21(NA). PMC13012161, F1

Biogenesis of Exosomes. Exosomes are small extracellular vesicles generated through multiple cellular pathways. They can originate from: (1) direct outward budding of the plasma membrane (PM); (2) inward budding of the PM, followed by maturation through the endocytic pathway; and (3) intracellular compartments (IPMCs) associated with the PM. In the canonical endocytic route, the plasma membrane invaginates to form early endosomes (EEs), which either recycle back to the PM or mature by inward budding to generate numerous intraluminal vesicles (ILVs), resulting in multivesicular bodies (MVBs). While most MVBs fuse with lysosomes for degradation, a subset—enriched in proteins such as CD63, lysosome-associated membrane glycoprotein 1/2 (LAMP1/2), and major histocompatibility complex II (MHC II)—fuses with the PM to release ILVs into the extracellular milieu as exosomes. Exosome formation is tightly regulated by the endosomal-sorting complex required for transport (ESCRT) machinery, although ESCRT-independent mechanisms also exist. For instance, CD63 can mediate protein sorting into ILVs independently of ESCRT, and the melanosome-specific protein Pre-melanosomal protein (Pmel17), along with certain lipids, can contribute to ILV biogenesis in an ESCRT-independent manner. The Rab GTPase family orchestrates the transport, docking, and fusion of MVBs with the PM. Once secreted, exosomes interact with recipient cells through surface receptor binding, direct membrane fusion, or endocytic uptake, thereby modulating downstream intracellular signaling pathways
